Causal activity model. Organism: Homo sapiens.

1. cysteine-type deubiquitinase activity, enabled by ATXN3 [PMID 33157014]
   input: RHEB [PMID 33157014]
   occurs in: lysosomal membrane [PMID 33157014]
   part of: negative regulation of TORC1 signaling (part of cellular response to amino acid starvation) [PMID 33157014]
   directly positively regulates (+) step 2 (TSC2 GTPase activator activity) [PMID 33157014]
2. GTPase activator activity, enabled by TSC2 [PMID 12906785, PMID 24529379, PMID 9045618]
   input: RHEB [PMID 24529379, PMID 9045618]
   occurs in: lysosomal membrane [PMID 24529379]
   part of: negative regulation of TORC1 signaling (part of cellular response to starvation) [PMID 12906785, PMID 9045618]
   directly negatively regulates (-) step 3 (RHEB protein serine/threonine kinase activator activity) [PMID 12906785, PMID 24529379, PMID 9045618]
3. protein serine/threonine kinase activator activity, enabled by RHEB [PMID 15854902, PMID 29236692]
   input: MTOR [PMID 15854902, PMID 29236692]
   occurs in: lysosomal membrane [PMID 24529379]
   part of: positive regulation of TORC1 signaling (part of cellular response to nutrient levels) [PMID 29236692]
   directly positively regulates (+) step 8 (MTOR protein serine/threonine kinase activity) [PMID 15854902, PMID 29236692]; step 4 (MTOR protein serine/threonine kinase activity) [PMID 15854902, PMID 29236692]
4. protein serine/threonine kinase activity, enabled by MTOR [PMID 12087098, PMID 29750193]
   input: RPS6KB2 [PMID 12087098, PMID 29750193]; RPS6KB1 [PMID 29750193]
   occurs in: lysosomal membrane [PMID 30956113]
   part of: TORC1 signaling (part of cellular response to nutrient levels) [PMID 12087098]
   directly positively regulates (+) step 6 (RPS6KB2 protein serine/threonine kinase activity) [PMID 12087098, PMID 29750193]; step 5 (RPS6KB1 protein serine/threonine kinase activity) [PMID 12087098, PMID 29750193]
5. protein serine/threonine kinase activity, enabled by RPS6KB1 [PMID 1922062]
   input: RPS6 [PMID 1922062]
   part of: positive regulation of translational initiation [PMID 1922062]
   directly positively regulates (+) step 7 (RPS6 structural constituent of ribosome) [PMID 1922062]
6. protein serine/threonine kinase activity, enabled by RPS6KB2 [PMID 29750193]
   input: RPS6 [PMID 29750193]
   part of: positive regulation of translational initiation [PMID 29750193]
   directly positively regulates (+) step 7 (RPS6 structural constituent of ribosome) [PMID 29750193]
7. structural constituent of ribosome, enabled by RPS6 [PMID 34314702, PMID 8706699]
   occurs in: cytosolic ribosome [PMID 8706699]
   part of: cytoplasmic translation [PMID 34314702, PMID 8706699]
8. protein serine/threonine kinase activity, enabled by MTOR [PMID 29750193]
   input: EIF4EBP1 [PMID 29750193]
   occurs in: lysosomal membrane [PMID 30956113]
   part of: positive regulation of translational initiation (part of TORC1 signaling (part of cellular response to nutrient levels)) [PMID 29750193]
   directly negatively regulates (-) step 9 (EIF4EBP1 translation repressor activity) [PMID 29750193]
9. translation repressor activity, enabled by EIF4EBP1 [PMID 22578813]
   input: EIF4E [PMID 22578813]
   part of: negative regulation of translational initiation [PMID 22578813]

Gene products: ATXN3, EIF4E, EIF4EBP1, MTOR, RHEB, RPS6, RPS6KB1, RPS6KB2, TSC2

Model: Regulation of the canonical mTORC1 signaling via deubiquitination of RHEB by ATXN3 in response to starvation (Human)